Composition of the gut microbiota in healthy and disease states
Risk factors and outcomes of Clostridioides difficile infection in patients with colorectal cancer: critical perspective in management. Hamideh Raeisi, et al. Gut Pathog. 2025;17(NA). PMC12167592, F1

Schematic representation of the composition of the gut microbiota in healthy and disease states. A A healthy gut microbiota is composed by a high taxonomic diversity of bacterial species, helping the maintenance of gut homeostasis. B In CRC patients, a dysbiotic gut is caused by various factors, such as antibiotic therapy and chemotherapy, resulting in the enrichment of pathobionts, such as F. nucleatum, enterotoxigenic B. fragilis, C. difficile, and E. coli. These bacteria induce DNA damage and activate different antigen-presenting cells (APCs), including macrophages, DCs, neutrophils, and T cells, which produce pro-inflammatory cytokines (IL-1β, IL-6, IL-8, IL-23, and TNF-α), and signaling pathways related to inflammation and cancer progression, such as the NF-κB and Wnt/β-catenin signaling pathway. Activation of these signaling pathways and DNA damage contribute to tumorigenesis. C Gut microbiota dysbiosis increases the susceptibility to C. difficile. The adherence of C. difficile to intestinal epithelium activates APCs increases levels of cytokines, such asIL-6, IL-8, and TNFα, and contributes to neutrophil influx, which determine pseudomembrane formation, that characterizes C. difficile colitis. In addition, internalization of toxin TcdA and toxin TcdB activate signaling pathways related to inflammation and the release of inflammatory cytokines. TcdB may also play a role in tumorigenesis through activating Wnt/β-catenin signaling. APCs antigen-presenting cells; BFT Bacteroides fragilis toxin; B. fragilis, Bacteroides fragilis; C. difficile, Clostridioides difficile; CDI, Clostridioides difficile infection; CRC, colorectal cancer; DCs dendritic cells, IL interleukin; E. coli, Escherichia coli; F. nucleatum, Fusobacterium nucleatum, NF-κB nuclear factor κB, TcdA toxin A, TcdB, toxin B, TNF-α tumor necrosis factor alpha, Wnt wingless-related integration site

Candidate Homo sapiens genes, from OCR of the figure and alias matching: PITX1, NFKB1, CTNNB1, IL18, IL17A, TNF, CXCL8
